One subsystem of Yilmaz2016 - Genome scale metabolic model - Caenorhabditis elegans (iCEL1273) (BioModels MODEL1604210000), a genome-scale metabolic model of Caenorhabditis elegans: 11 reactions and 13 genes.

reaction | equation | compartment | EC | gene rule | PMID
2-Hydroxybutyrate:NAD+ oxidoreductase | 2-Hydroxybutyrate + NAD+ <=> 2-Oxobutanoate + H+ + NADH | cytosol | - | ldh-1 | -
Methylmalonate semialdehyde dehydrogenase (CoA-acylating) | 2-Methyl-3-oxopropanoate + CoA + NAD+ <=> H+ + (R)-Methylmalonyl-CoA + NADH | mitochondria | - | alh-8 | -
malonyl-CoA carboxy-lyase (acetyl-CoA-forming) | H+ + Malonyl-CoA => Acetyl-CoA + CO2 | cytosol | - | mlcd-1 | -
branched-chain 2-oxo acid dehydrogenase | 2-Oxobutanoate + CoA + NAD+ => CO2 + NADH + Propanoyl-CoA | mitochondria | - | ((bckd-1A or Y43F4A.4) and bckd-1B) and dld-1 and dbt-1 | -
Propanoyl-CoA:(acceptor) 2,3-oxidoreductase | Electron transfer flavoprotein oxidized + Propanoyl-CoA <=> Electron transfer flavoprotein reduced + Propenoyl-CoA | mitochondria | - | acdh-1 or acdh-2 | -
Acyl-CoA hydrolase | Propanoyl-CoA + H2O => Propionate (n-C3:0) + CoA + H+ | mitochondria | - | unknown gene | -
Propionyl-CoA:carnitine O-propionyltransferase II | CoA + Propionyl-carnitine => L-Carnitine + Propanoyl-CoA | mitochondria | - | cpt-2 | -
methylmalonyl-CoA carboxy-lyase | H+ + (S)-Methylmalonyl-CoA => CO2 + Propanoyl-CoA | mitochondria | - | mlcd-1 | -
Propionyladenylate:CoA propionyltransferase; ATP:propanoate adenylyltransferase | ATP + CoA + Propionate (n-C3:0) => AMP + Propanoyl-CoA + Diphosphate | cytosol | - | acs-19 | -
Propionyl-CoA:carnitine O-propionyltransferase II | L-Carnitine + Propanoyl-CoA => CoA + Propionyl-carnitine | cytosol | - | B0395.3 | -
Acyl-CoA hydrolase | Propanoyl-CoA + H2O => Propionate (n-C3:0) + CoA + H+ | cytosol | - | unknown gene | -

Genes: ldh-1, alh-8, mlcd-1, acdh-1, acdh-2, acs-19, bckd-1A, Y43F4A.4, bckd-1B, dld-1, dbt-1, B0395.3, cpt-2

Subsystem: Propanoate metabolism